Relations of Homo sapiens MIR29C in Comparative Toxicogenomics Database, through Pathway Commons
Pathway Commons computed the links between genes from records about chemicals. Many just mean that two genes share a chemical or a treatment in the cited papers.

MIR29C has its expression controlled by TP73 [PMID 21245298].
MIR29C is affected by 17beta-estradiol [PMID 30328349]; 4,4'-sulfonyldiphenol [PMID 31601247]; 9-cis-retinoic acid [PMID 34303791]; Arsenic [PMID 30114287]; Resveratrol [PMID 20637737, 21203465, 22016468, 22050707]; arecoline [PMID 21750350]; arsenite(3-) [PMID 22728250]; cisplatin [PMID 21274007]; folic acid [PMID 28752528]; hydrogen peroxide [PMID 26339600]; hydroquinone [PMID 28733890]; isoprene [PMID 31765140]; medroxyprogesterone acetate [PMID 22543862]; paracetamol [PMID 19246379, 22285215, 24863736, 25092309, 27397436, 28545106]; paraquat [PMID 28619522]; poly(I:C) [PMID 34303791]; progesterone [PMID 30328349]; sirolimus.